Tetrahydrofolate interconversion in Gluconobacter oxydans (strain 621H) (Gluconobacter suboxydans)

Class: One-carbon metabolism

Member: Bifunctional protein FolD, gene folD (GOX0792), UniProt Q5FST0, EC 1.5.1.5, 3.5.4.9
  (6R)-5,10-methylene-5,6,7,8-tetrahydrofolate + NADP(+) = (6R)-5,10-methenyltetrahydrofolate + NADPH [RHEA:22812]
  (6R)-5,10-methenyltetrahydrofolate + H2O = (6R)-10-formyltetrahydrofolate + H(+) [RHEA:23700]
  Evidence for the pathway: by sequence model
Member: Serine hydroxymethyltransferase, gene glyA (GOX2310), UniProt Q5FNK4, EC 2.1.2.1
  (6R)-5,10-methylene-5,6,7,8-tetrahydrofolate + glycine + H2O = (6S)-5,6,7,8-tetrahydrofolate + L-serine [RHEA:15481]
  Cofactors: pyridoxal 5'-phosphate
  Location: Cytoplasm
  Evidence for the pathway: by sequence model
